Ligand: midostaurin
Type: synthetic organic, approved drug

Targets:
1. fms related receptor tyrosine kinase 3 [FLT3] (inhibitor, inhibition; pKd 8.0; human; PMID 22037378)
2. fms related receptor tyrosine kinase 3 [FLT3] (inhibitor, inhibition; pIC50 6.3; human; PMID 12124173)
3. large tumor suppressor kinase 1 [LATS1] (inhibitor, inhibition; pKd 6.0; human; PMID 19654408)
4. large tumor suppressor kinase 2 [LATS2] (inhibitor, inhibition; pKd 5.7; human; PMID 19654408)